A KEGG ortholog group

## Pathways
- ABC transporters (map02010)

## Functional classification
- KEGG Orthology (KO) > Brite Hierarchies > Protein families: signaling and cellular processes > Transporters
- Transporters > ABC transporters, prokaryotic type > Mineral and organic ion transporters > Phthalate transporter

Name of this ortholog: phthalate transport system ATP-binding protein
KEGG ortholog K15558
Symbol: ophH

## Cross-references
- TC: 3.A.1.17.5

## References
- Chang HK et al. Involvement of two transport systems and a specific porin in the uptake of phthalate by Burkholderia spp. J Bacteriol 191:4671-3 (2009) doi:10.1128/JB.00377-09
